L-sepiapterin + H2O = 6-carboxy-5,6,7,8-tetrahydropterin + acetaldehyde + H(+)
Rhea reaction RHEA:32147

Left side:
- L-sepiapterin: CHEBI:194527; formula C9H11N5O3, charge 0; SMILES C[C@H](O)C(=O)C1=Nc2c(nc(N)[nH]c2=O)NC1
- H2O [water]: CHEBI:15377; formula H2O, charge 0; SMILES O
Right side:
- 6-carboxy-5,6,7,8-tetrahydropterin [5,6,7,8-tetrahydropterin-6-carboxylate]: CHEBI:61032; formula C7H8N5O3, charge -1; SMILES Nc1nc2c(c(=O)[nH]1)NC(C(=O)[O-])CN2
- acetaldehyde: CHEBI:15343; formula C2H4O, charge 0; SMILES CC=O
- H(+) [hydron]: CHEBI:15378; formula H, charge 1; SMILES [H+]
Reaction SMILES (left to right): C[C@H](O)C(=O)C1=NC2=C(N=C(N)NC2=O)NC1.[H]O[H]>>NC1=NC2=C(NC(C(=O)[O-])CN2)C(=O)N1.[H]C(C)=O.[H+]
Status: approved, chemically balanced.

Enzymes curated in Swiss-Prot (1 proteins, 1 organisms):
- Escherichia coli (strain K12): queD, 6-carboxy-5,6,7,8-tetrahydropterin synthase (P65870; physiological direction left-to-right; experimental; PMID:19231875, PMID:24816091, PMID:24990950)

Literature: PMID:19231875
